Reaction: propanoate + H(+) + 1-propanol = 2 propanal + H2O
Mass and charge balanced.

The same reaction in each source database:
- SABIO-RK: H2O + 2 Propanal = Propanoate + 1-Propanol

Names: formaldehyde dismutase
EC numbers: 1.2.98.1 (formaldehyde dismutase)
Source identifiers: SABIO-RK 12981
MetaNetX MNXR131649
